# hsa-miR-520a-3p

Organism: Mus musculus
Source: miRTarBase
Content: experimentally tested microRNA to target interactions; genes are those of the organism named

Weak evidence from HITS-CLIP聽, PMID 24038734 (1):
Map1b
